IRC22 (SGD:S000000727)
GO-CAM causal activity model. Organism: Saccharomyces cerevisiae S288C.

Annotated activities:
- IRC22 has no recorded biological process [GO_REF:0000015]
- IRC22 has no recorded molecular function [GO_REF:0000015]
Other statements:
- IRC22 (located in endoplasmic reticulum) [PMID 26928762]